Relations of Homo sapiens GK3 in HumanCyc, through Pathway Commons
The pairs below are inferred automatically from reactions and complexes. Any citations are for those, not for the pair itself.

GK3 catalyses a step that follows the step catalysed by ABHD12 [PMID 15845384, 21418147, 22969151]; ABHD6 [PMID 15845384, 21418147, 22969151]; CRLS1 [PMID 16678169]; LIPE [PMID 8812477]; MGLL [PMID 1249056, 3955067, 7295321, 11470505, 15272052, 15845384 and 5 more].
GK3 catalyses a step that precedes the step catalysed by GPAM [PMID 15845384, 18238778, 18718904, 19336658]; GPAT2 [PMID 15845384, 18238778, 18718904, 19336658]; GPAT3; GPAT4 [PMID 15845384, 17170135, 18238778, 18718904]; PGS1.